miRNA-responsive biological pathways and the presence or absence of interactions between its genes and the transfected miRNA
Understanding the Modus Operandi of MicroRNA Regulatory Clusters. Arthur C. Oliveira, et al. Cells. 2019 Sep;8(9):1103. PMC6770051, Figure 5

miRNA-responsive biological pathways and the presence or absence of interactions between its genes and the transfected miRNA. (A) predicted interactions among miR-9 (yellow ellipses) and the mRNAs of a biological pathway perturbed after miR-9 transfection; (B) miR-1 responsive biological pathway with no predicted interaction between miR-1 and its genes; (C) predicted interactions among miR-142 (yellow ellipses) and genes either up- or down-regulated after miR-142 transfection. Green rectangles represent down-regulated mRNAs. Red rectangles represent up-regulated mRNAs. Gray rectangles represent mRNAs with little-to-no fold change after miRNA transfection.

Candidate Homo sapiens genes, from OCR of the figure and alias matching: SEC13, OS9, UFD1, CASP12, ATF6, UBE2G2, RBX1, CUL1, SKP1, BMAL1, CLOCK, ID1, DOCK4, RHO, ARAP3, CDC42, VAV2, AR, CRK, CAD, RGS14, PKD1, GIP, LAT, LACRT, SVIP, EIF2A, CA1, UBC
